Organism: Shewanella sp. (strain MR-7)

Sub-pathway: D-alanine from L-alanine
Step 1 of 1: Alanine racemase, gene alr (Shewmr7_0693), UniProt Q0HYW0, EC 5.1.1.1
  L-alanine = D-alanine [RHEA:20249]
  Cofactors: pyridoxal 5'-phosphate
  Function: Catalyzes the interconversion of L-alanine and D-alanine. May also act on other amino acids.
  Evidence for the pathway: by sequence model

Pathway: D-alanine biosynthesis (amino-acid biosynthesis) in Shewanella sp. (strain MR-7).
